Signaling pathway involved in GR cells with ROCK2 inhibition
ROCK2 Confers Acquired Gemcitabine Resistance in Pancreatic Cancer Cells by Upregulating Transcription Factor ZEB1. Yang Zhou, et al. Cancers (Basel). 2019 Dec;11(12):1881. PMC6966455, Figure 8

The signaling pathway involved in GR cells with ROCK2 inhibition. In GR cells, phosphorylated ROCK2 activated p38 and promoted p-p38 translocated into the nucleus. P-p38 enhanced ZEB1 transcription through phosphorylating sp1 and promoting sp1 binding to the ZEB1 promoter region. ZEB1 decreased sensitivity of pancreatic cancer cells by repairing gemcitabine-mediated DNA damage. However, when ROCK2 signal was inhibited, p38/sp1/ZEB1 signaling was blocked, and ZEB1-induced gemcitabine resistance of GR cells was reversed.

Text mining of the figure suggests these Homo sapiens genes: ROCK2, SP1, ZEB1
